Stat3: innate immunity interactions
Curated in InnateDB. Organism: Mus musculus.

- Il13ra1 physically associates with Stat3 (physical association). anti tag coimmunoprecipitation, PMID 10409622
- Stat3 physically associates with Ahr gene (physical association; Ahr DNA). chromatin immunoprecipitation array, T-helper 17 cell, spleen, PMID 20493732
- Stat3 physically associates with Aicda promoter (physical association). chromatin immunoprecipitation assay, B cell, PMID 22370718
- Stat3 physically associates with Batf gene (physical association). chromatin immunoprecipitation array, T-helper 17 cell, spleen, PMID 20493732
- Stat3 physically associates with Bcl2 gene (physical association; Bcl2 DNA). chromatin immunoprecipitation array, CD4-positive, alpha-beta T cell, spleen, PMID 20493732
- Stat3 physically associates with Ccr6 gene (physical association; Ccr6 DNA). chromatin immunoprecipitation array, T-helper 17 cell, spleen, PMID 20493732
- Stat3 physically associates with Etv5 promoter (physical association). chromatin immunoprecipitation assay, T-helper 17 cell, spleen, PMID 24486067
- Stat3 physically associates with Fos gene (physical association; Fos DNA). chromatin immunoprecipitation array, CD4-positive, alpha-beta T cell, spleen, PMID 20493732
- Stat3 physically associates with Fosl2 gene (physical association). chromatin immunoprecipitation array, CD4-positive, alpha-beta T cell, spleen, PMID 20493732
- Stat3 physically associates with Ier3 gene (physical association; Ier3 DNA). chromatin immunoprecipitation array, CD4-positive, alpha-beta T cell, spleen, PMID 20493732
- Stat3 physically associates with Il17f promoter (physical association; Il17f DNA). chromatin immunoprecipitation array, T-helper 17 cell, spleen, PMID 20493732
- Stat3 physically associates with Il22 promoter (physical association; Il22 DNA). chromatin immunoprecipitation assay, common lymphoid progenitor, colon, PMID 24412612
- Stat3 physically associates with Il23r gene (physical association; Il23r DNA). chromatin immunoprecipitation array, T-helper 17 cell, spleen, PMID 20493732
- Stat3 physically associates with Il6ra gene (physical association; Il6ra DNA). chromatin immunoprecipitation array, T-helper 17 cell, spleen, PMID 20493732
- Stat3 physically associates with Irf4 gene (physical association). chromatin immunoprecipitation array, T-helper 17 cell, spleen, PMID 20493732
- Stat3 physically associates with Jun gene (physical association). chromatin immunoprecipitation array, CD4-positive, alpha-beta T cell, spleen, PMID 20493732
- Stat3 physically associates with Maf gene (physical association; Maf DNA). chromatin immunoprecipitation array, T-helper 17 cell, spleen, PMID 20493732
- Stat3 physically associates with Prdm1 promoter (physical association). chromatin immunoprecipitation assay, B cell, PMID 22370718
- Stat3 physically associates with Rora gene (physical association; Rora DNA). chromatin immunoprecipitation array, T-helper 17 cell, spleen, PMID 20493732
- Stat3 physically associates with Rorc gene (physical association; Rorc DNA). chromatin immunoprecipitation array, T-helper 17 cell, spleen, PMID 20493732
- Stat3 physically associates with S100a8 promoter (physical association; S100a8 DNA). chromatin immunoprecipitation assay, macrophage, ascites, PMID 25098409
- Stat3 physically associates with Trp53 promoter (physical association; Trp53 DNA). chromatin immunoprecipitation assay, hippocampus, PMID 23115188